A lipid-related gene of Danio rerio (LIPID MAPS Proteome Database).

Catalytic Activity: Palmitoyl-CoA + [protein]-L-cysteine = [protein]-S-palmitoyl-L-cysteine + CoA.
Similarity: Belongs to the DHHC palmitoyltransferase family.
Similarity: Contains 1 DHHC-type zinc finger.
Similarity: Contains DHHC-type zinc finger.
GO function: protein-cysteine S-palmitoyltransferase activity (IEA); zinc ion binding (IEA)
GO component: integral component of membrane (IEA)
Domains: Zinc finger, DHHC-type, palmitoyltransferase

Together, these records describe zdhhc16b, zinc finger, DHHC-type containing 16b (Danio rerio).